superpathway of fatty acid biosynthesis initiation (E. coli) in Acinetobacter baylyi ADP1
Subsystem of OptFlux repository model iAbaylyiV4, a genome-scale metabolic model of Acinetobacter baylyi ADP1. It holds 2 reactions and 3 genes.
The model file names no subsystems; reactions are grouped by the subsystem or pathway that their identifiers have in BiGG, VMH, KEGG or MetaCyc, so a group may be only a fragment of its pathway.

- malonyl-coa + acyl carrier protein ⇌ coenzyme a + malonyl-acp in the cytosol. malonyl-coa-acp transacylase, encoded by fabD and acpP.
- malonyl-acp → co2 + acetyl-acp in the cytosol. malonyl-acp decarboxylase, encoded by ACIAD_RS04060.

Genes: ACIAD_RS04060, fabD, acpP